A biochemical reaction

Equation:
4-Methylthiobutylthiohydroximate + UDP-glucose <=> 3-Methylthiopropyl-desulfoglucosinolate + UDP

Compounds:
  UDP (C00015, C9H14N2O12P2)
  UDP-glucose (C00029, C15H24N2O17P2)
  4-Methylthiobutylthiohydroximate (C17243, C5H11NOS2)
  3-Methylthiopropyl-desulfoglucosinolate (C17244, C11H21NO6S2)

Substrate-product pairs:
  UDP / UDP-glucose (RC00005)
  4-Methylthiobutylthiohydroximate / 3-Methylthiopropyl-desulfoglucosinolate (RC00882)

Pathways:
  Glucosinolate biosynthesis (map00966)
  Biosynthesis of secondary metabolites (map01110)
  2-Oxocarboxylic acid metabolism (map01210)

This reaction is UDP-glucose:4-methylthiobutylthiohydroximate S-beta-D-glucosyltransferase.
KEGG reaction R08668

Enzymes:
  N-hydroxythioamide S-beta-glucosyltransferase (EC 2.4.1.195)

Orthologs:
  N-hydroxythioamide S-beta-glucosyltransferase (UGT74B1, K11820): Arabidopsis UGT74B1
